Curated chemical-gene interactions, Comparative Toxicogenomics Database
Organism: Homo sapiens

Interactions in context:
- the compound binds to and results in decreased activity of AR protein (PMID 25752796)
- the compound binds to and results in decreased activity of PGR protein (PMID 25752796)

Compound: latoconazole (MeSH C072774)
